MNXR111785: 5'-deoxy-5-fluorocytidine aminohydrolase

Reaction: H(+) (MNXM1) + 5'-Deoxy-5-fluorocytidine (MNXM6115) + H2O (WATER) = doxifluridine (MNXM6908) + NH4(+) (MNXM729302)
Mass and charge balanced.
Compounds:
- H(+) (MNXM1; mnx:PROTON), H, charge 1, SMILES [H+]
- 5'-Deoxy-5-fluorocytidine (MNXM6115; chebi:80627), C9H12FN3O4, charge 0, SMILES C[C@H]1O[C@@H](N2C=C(F)C(N)=NC2=O)[C@H](O)[C@@H]1O
- H2O (WATER; mnx:WATER), H2O, charge 0, SMILES [H]O[H]
- doxifluridine (MNXM6908; chebi:31521), C9H11FN2O5, charge 0, SMILES C[C@H]1O[C@@H](N2C=C(F)C(=O)NC2=O)[C@H](O)[C@@H]1O
- NH4(+) (MNXM729302; chebi:28938), H4N, charge 1, SMILES [H][N+]([H])([H])[H]
EC numbers: 3.5.4.5 (cytidine deaminase)

The same reaction in each source database:
- KEGG R08221 (5'-deoxy-5-fluorocytidine aminohydrolase): 5'-Deoxy-5-fluorocytidine + H2O <=> 5'-Deoxy-5-fluorouridine + Ammonia
- ModelSEED rxn11749 (5'-deoxy-5-fluorocytidine aminohydrolase; R08221): H2O + H+ + 5'-Deoxy-5-fluorocytidine = NH3 + Doxifluridine
